RAB17 (Homo sapiens): relations recorded in Comparative Toxicogenomics Database
This database curates links between chemicals and genes. Its gene-to-gene pairs are inferred by rule, often only because both genes are linked to the same chemical, so the cited papers may not show a direct effect.

RAB17 has its expression controlled by IFNA1 [PMID 20370541]; IFNA13 [PMID 20370541]; NOG [PMID 27188386]; TGFB1 [PMID 30165855].
RAB17 has its state changed by ABCC1 [PMID 12018890, 23052202, 26598702]; AQP9 [PMID 15336539, 16968895, 19100828, 23563754, 25953102, 26598702]; CSF3 [PMID 22940758, 26598702]; SLC2A1 [PMID 17064664, 26598702].
RAB17 is affected by 17beta-estradiol [PMID 30165855]; 2,3,7,8-tetrachlorodibenzodioxine [PMID 21632981]; Arsenic Trioxide [PMID 26598702]; CGP 52608 [PMID 28238834]; CH-223191 [PMID 28655636]; N(alpha)-methyl-L-tryptophan [PMID 31054353]; aflatoxin B1 [PMID 20106945, 27153756]; aristolochic acid A [PMID 33212167]; benzo[a]pyrene [PMID 15034205, 20106945, 22228805, 27901495, 32234424]; bisphenol A [PMID 30903817]; calcitriol [PMID 26485663]; carbamazepine [PMID 25979313]; copper(II) sulfate [PMID 19549813]; cyclosporin A [PMID 19770486, 20106945, 25562108, 27989131]; dicrotophos [PMID 28302478]; dioxygen [PMID 24236059]; dorsomorphin [PMID 27188386]; doxorubicin [PMID 30031762]; entinostat [PMID 26272509, 27188386]; mercury dibromide [PMID 26272509, 27188386]; p-chloromercuribenzoic acid [PMID 27188386]; panobinostat [PMID 26272509, 27188386]; paracetamol [PMID 29067470]; phenylmercury acetate [PMID 26272509, 27188386]; silicon dioxide [PMID 25895662].
RAB17 is affected by sodium arsenite [PMID 28589171]; tanespimycin [PMID 31370342]; tris(2-butoxyethyl) phosphate [PMID 29024780]; valproic acid [PMID 23179753, 24383497, 25979313, 26272509, 27188386, 29154799]; zidovudine [PMID 20370541].
RAB17 is in a complex with RORA.